OptFlux repository model iMG746: Methanofuran B Biosynthesis
Organism: an organism that the file does not name
12 reactions.

1. Methanofuran intermediate 1 biosynthesis (MFRS1)
   Dihydroxyacetone-phosphate + H2O + Phosphoenolpyruvate → methanofuran intermediate 1  (cytoplasm)

2. Methanofuran intermediate 1 kinase (MFRS2)
   methanofuran intermediate 1 → Phosphate + methanofuran intermediate 2  (cytoplasm)

3. Methanofuran intermediate 2 dehydration (MFRS3)
   methanofuran intermediate 2 → H2O + methanofuran intermediate 3  (cytoplasm)

4. Methanofuran intermediate 3 isomerization (MFRS4)
   methanofuran intermediate 3 → phosphate ester of dihydrofuran : methanofuran biosynthesis intermediate 4  (cytoplasm)

5. Methanofuran intermediate 4 dehydration (MFRS5)
   phosphate ester of dihydrofuran : methanofuran biosynthesis intermediate 4 → H2O + 2,4-substituted-furan  (cytoplasm)

6. 2,4-substituted-furan reduction (nad) (MFRS6)
   ATP + H + Nicotinamide-adenine-dinucleotide--reduced + 2,4-substituted-furan → ADP + Nicotinamide-adenine-dinucleotide + Phosphate + 2-furaldehyde  (cytoplasm)

7. 2-furaldehyde transaminase (MFRS7)
   L-Glutamate + 2-furaldehyde → 2-Oxoglutarate + 2-methylamine-furan  (cytoplasm)

8. p-(aminoethyl)phenoxy-methyl-2-(aminomethyl)furan biosynthesis (MFRS8)
   Tyramine + 2-methylamine-furan → Phosphate + p-(beta-aminoethyl)phenoxy-methyl-2-(aminomethyl)furan  (cytoplasm)

9. p-(aminoethyl)phenoxy-methyl-2-(aminomethyl)furan glutamate extention (MFRS9)
   L-Glutamate + p-(beta-aminoethyl)phenoxy-methyl-2-(aminomethyl)furan ⇌ H2O + 4-[N-gamma-L-glutamyl-)-p-(beta-aminoethyl)phenoxy-methyl]-2-(aminomethyl)furan  (cytoplasm)

10. 4-[N-L-glutamyl-)-p-(aminoethyl)phenoxy-methyl]-2-(aminomethyl)furan glutamate extention (MFRS10)
   L-Glutamate + 4-[N-gamma-L-glutamyl-)-p-(beta-aminoethyl)phenoxy-methyl]-2-(aminomethyl)furan ⇌ H2O + 4-[N-gamma-L-glutamyl-gamma-L-glutamyl-)-p-(beta-aminoethyl)phenoxy-methyl]-2-(aminomethyl)furan  (cytoplasm)

11. 4-[N-L-glutamyl-L-glutamyl-)-p-(aminoethyl)phenoxy-methyl]-2-(aminomethyl)furan glutamate extention (MFRS11)
   L-Glutamate + 4-[N-gamma-L-glutamyl-gamma-L-glutamyl-)-p-(beta-aminoethyl)phenoxy-methyl]-2-(aminomethyl)furan → H2O + 4-[N-gamma-L-glutamyl-gamma-L-glutamyl-gamma-L-glutamyl-)-p-(beta-aminoethyl)phenoxy-methyl]-2-(aminomethyl)furan  (cytoplasm)

12. Methanofuran B biosynthesis (MFRBS)
   L-Glutamate + 4-[N-gamma-L-glutamyl-gamma-L-glutamyl-gamma-L-glutamyl-)-p-(beta-aminoethyl)phenoxy-methyl]-2-(aminomethyl)furan → H2O + methanofuran-b  (cytoplasm)